PI3K/Akt/GSK-3/Beta-catenin pathway activation in fluid shear-stressed osteoblasts
Protein Kinase G and Focal Adhesion Kinase Converge on Src/Akt/β-Catenin Signaling Module in Osteoblast Mechanotransduction. Hema Rangaswami, et al. J Biol Chem. 2012 Jun 15;287(25):21509-21519. PMC3375572, F9

Model of PI3K/Akt/GSK-3/β-catenin pathway activation in fluid shear-stressed osteoblasts. FSS stimulates calcium influx through membrane channels and release from intracellular stores. Calcium stimulates NO synthase (NOS) and activates Akt via NO/cGMP/PKG II-dependent activation of Src; the latter occurs through dephosphorylation of the inhibitory Tyr529 on Src by the Shp-1/2 phosphatase complex (), and Src then activates PI3K independently of FAK. Calcium also activates Akt through a second, NO-independent pathway that proceeds through FAK and Src; autophosphorylated FAK recruits Src, and Src phosphorylates FAK on Tyr576; Src and FAK cooperate to activate PI3K and Akt. Akt phosphorylates and inhibits GSK-3, thereby releasing the inhibitory effect of GSK-3 on β-catenin (β-Cat); this leads to β-catenin nuclear translocation and transcriptional regulation of genes involved in osteoblast proliferation, differentiation, and survival ().
